One subsystem of Casini2022 - genome scale metabolic model (iMTD22IC) of Methanothermobacter thermautotrophicus Delta H (BioModels MODEL2211290001), a genome-scale metabolic model of Methanothermobacter thermautotrophicus str. Delta H: 7 reactions and 6 genes.

reaction | equation | compartment | EC | gene rule | PMID
ThiC: 4-amino-2-methyl-5-diphosphomethylpyrimidine biosynthesis | 5-amino-1-(5-phospho-D-ribosyl)imidazole + S-Adenosyl-L-methionine, SAM ⇌ 4-Amino-2-methyl-5-phosphomethylpyrimidine, (4-Amino-2-methylpyrimidin-5-yl)methyl phosphate + formate + Intracellular proton, H+_c + 5'-Deoxyadenosine, 5'-da + L-Methionine + carbon monoxide | cytosol | 4.1.99.17 | ISG35_07380 or ISG35_07545 | -
ThiD: Phosphomethylpyrimidine kinase, 4-amino-2-methyl-5-diphosphomethylpyrimidine biosynthesis | 4-Amino-2-methyl-5-phosphomethylpyrimidine, (4-Amino-2-methylpyrimidin-5-yl)methyl phosphate + ATP → 2-Methyl-4-amino-5-hydroxymethylpyrimidine diphosphate + ADP | cytosol | 2.7.4.7 | ISG35_02835 | -
ThiN: Thiamine-phosphate diphosphorylase | 2-Methyl-4-amino-5-hydroxymethylpyrimidine diphosphate + 4-4-methyl-5-(2-phosphonooxyethyl)-thiazole, 4-methyl-5-(2-phosphoethyl)-thiazole, THZ-P, 4-methyl-5-(?-hydroxyethyl)thiazole phosphate, HET-P + 2 Intracellular proton, H+_c ⇌ Diphosphate + Thiamine phosphate, TMP, Thiamine monophosphate + CO2 | cytosol | 2.5.1.3 | ISG35_04045 | -
ThiL: Thiamine-phosphate kinase | ATP + Thiamine phosphate, TMP, Thiamine monophosphate → ADP + Thiamine diphosphate, Thiamin pyrophosphate, TPP, ThPP | cytosol | 2.7.4.16 | ISG35_06660 | -
Thi4: sulfide-dependent adenosine diphosphate thiazole synthase | Glycine + NAD+ + Hydrogen sulfide ⇌ Nicotinamide, Vitamin PP, Niacinamide + ADP-5-ethyl-4-methylthiazole-2-carboxylate, (2-carboxylate-4-methyl-5-beta-(ethyl adenosine 5-diphosphate) thiazole, AHZ, ADT,adenylated thiazole + 3 H2O + Intracellular proton, H+_c | cytosol | 2.4.2.59 | ISG35_07765 | -
4-methyl-5-(2-phosphooxyethyl)thiazole synthesis | ADP-5-ethyl-4-methylthiazole-2-carboxylate, (2-carboxylate-4-methyl-5-beta-(ethyl adenosine 5-diphosphate) thiazole, AHZ, ADT,adenylated thiazole + H2O ⇌ AMP + 4-4-methyl-5-(2-phosphonooxyethyl)-thiazole, 4-methyl-5-(2-phosphoethyl)-thiazole, THZ-P, 4-methyl-5-(?-hydroxyethyl)thiazole phosphate, HET-P + 2 Intracellular proton, H+_c | cytosol | - | - | -
ThiD: Hydroxymethylpyrimidine kinase (ATP) | 4-Amino-5-hydroxymethyl-2-methylpyrimidine, HMP, Toxopyrimidine + ATP → 4-Amino-2-methyl-5-phosphomethylpyrimidine, (4-Amino-2-methylpyrimidin-5-yl)methyl phosphate + ADP + Intracellular proton, H+_c | cytosol | 2.7.1.49 | ISG35_02835 | -

Genes: ISG35_07380, ISG35_07545, ISG35_02835, ISG35_07765, ISG35_04045, ISG35_06660

Subsystem: Thiamine Biosynthesis